# erythrocyte membrane protein 1
KEGG ortholog K13850
Symbol: PFEMP1

Pathways:
* Malaria (map05144)

References:
* Baruch DI et al. Cloning the P. falciparum gene encoding PfEMP1, a malarial variant antigen and adherence receptor on the surface of parasitized human erythrocytes. Cell 82:77-87 (1995) PMID:7541722
* Su XZ et al. The large diverse gene family var encodes proteins involved in cytoadherence and antigenic variation of Plasmodium falciparum-infected erythrocytes. Cell 82:89-100 (1995) PMID:7606788
